EC 3.6.4.7: peroxisome-assembly ATPase

Other names: peroxisome assembly factor-2
Class: Hydrolases (EC 3.-.-.-) > Acting on acid anhydrides (EC 3.6.-.-) > Acting on ATP; involved in cellular and subcellular movement (EC 3.6.4.-)
Reaction catalysed:
- ATP + H2O = ADP + phosphate + H(+)
Rhea reactions: ATP + H2O = ADP + phosphate + H(+) (RHEA:13065)
Comments:
- An extremely diversified group of enzymes that use the energy of ATP hydrolysis to import and assemble peroxisome components into the organelle.
- Their molecular masses range from 25 to 600 kDa.
